NPTX2 (Homo sapiens): relations recorded in Comparative Toxicogenomics Database
This database curates links between chemicals and genes. Its gene-to-gene pairs are inferred by rule, often only because both genes are linked to the same chemical, so the cited papers may not show a direct effect.

NPTX2 has its expression controlled by NOG [PMID 27188386].
NPTX2 is affected by 17beta-estradiol [PMID 17404688, 20660070]; 2,3,7,8-tetrachlorodibenzodioxine [PMID 20106945, 26159488]; 4,4'-sulfonyldiphenol [PMID 25912373, 30951980]; 5-aza-2'-deoxycytidine [PMID 23300844]; Arsenic [PMID 25304211]; Arsenic Trioxide [PMID 15761015, 26705709]; Copper [PMID 24690739]; N-Nitrosopyrrolidine [PMID 32234424]; N-methyl-4-phenylpyridinium [PMID 24810058]; S-(1,2-dichlorovinyl)-L-cysteine [PMID 35811015]; aflatoxin B1 [PMID 20106945]; all-trans-retinoic acid [PMID 21934132]; arsenite(3-) [PMID 23974009]; atrazine [PMID 22378314]; benzo[a]pyrene [PMID 20106945, 27901495, 32234424]; bis(2-ethylhexyl) phthalate [PMID 31163220]; butanal [PMID 26079696]; cisplatin [PMID 23300844]; copper(II) sulfate [PMID 19549813]; cyclosporin A [PMID 27989131]; disulfiram [PMID 24690739]; dorsomorphin [PMID 27188386]; entinostat [PMID 26272509, 27188386]; fonofos [PMID 22847954]; gefitinib [PMID 16685379].
NPTX2 is affected by lipopolysaccharide [PMID 35811015]; medroxyprogesterone acetate [PMID 20843944]; methylmercury chloride [PMID 23179753, 26272509, 27188386, 28001369]; paracetamol [PMID 29067470]; parathion [PMID 22847954]; phenylmercury acetate [PMID 26272509, 27188386]; progesterone [PMID 17404688, 20660070]; propanal [PMID 26079696]; rotenone [PMID 29955902]; silicon dioxide [PMID 23806026]; terbufos [PMID 22847954]; trichostatin A [PMID 24935251, 26272509, 27188386]; tunicamycin [PMID 22378314]; valproic acid [PMID 19101580, 23179753, 24383497, 24935251, 25192806, 25979313 and 4 more]; vorinostat [PMID 26272509, 27188386].